Organism: Homo sapiens

Steps, following the curated links (steps without a link are placed after those that make their inputs):

Step 1: Re-acidification of clathrin sculpted monoamine transport vesicle lumen
Reaction: H+ [cytosol] + ATP [cytosol] → ADP [cytosol] + Pi [cytosol] + H+ [clathrin-sculpted monoamine transport vesicle lumen]
Loading of the monoamine vesicle is preceded by acidifcation of the vesicle by ATPase.
References, PMID: 10864948
Leads to: step 2
Leads on, in another pathway, to: loading of Serotonin in synaptic vesicles

Step 2: Loading of dopamine into synaptic veiscles
Reaction: DA [cytosol] → DA [clathrin-sculpted monoamine transport vesicle lumen]
Catalysed by: SLC18A2 [clathrin-sculpted monoamine transport vesicle membrane], monoamine transmembrane transporter activity
Dopamine is transported from the cytosol into the reacidified clathrin sculpted monoamine transport vesicle by membranous vesicular monoamine transporter
Where:
  DA = dopaminium(1+)
References, PMID: 17766642, 8095030
Follows, from another pathway: Dopa is decarboxylated to dopamine
Leads to: step 3
Leads on, in another pathway, to: Dopamine is oxidised to noradrenaline; Noradrenalin synaptic vesicle docking and priming

Step 3: Dopamine synaptic vesicle docking and priming
Reaction: Dopamine loaded synaptic vesicle [clathrin-sculpted monoamine transport vesicle membrane] + STX1A [plasma membrane] + CPLX1 [cytosol] + RIMS1:UNC13B:BZRAP1:Alpha-liprin [plasma membrane] + SNAP25 {S-palmitoyl-L-cysteine at 85, S-palmitoyl-L-cysteine at 88, S-palmitoyl-L-cysteine at 90, S-palmitoyl-L-cysteine at 92} [plasma membrane] + STXBP1-1 [cytosol] + Synapsin [clathrin-sculpted monoamine transport vesicle membrane] → Docked dopamine loaded synaptic vesicle [plasma membrane]
Catalysed by: Dopamine loaded synaptic vesicle [clathrin-sculpted monoamine transport vesicle membrane], SNARE binding
Positive regulators: LIN7:CASK:APBA1 [plasma membrane]
Dopamine loaded synaptic vesicles are docked, inside the synapse in the presynaptic cell, close to the plasma membrane. The docking brings the vesicles in close proximity to the release site to facilitate the release of dopamine. Some of the molecules involved in the docking process are STXBP1 (Munc 18), RAB3A (Rab3), RIMS1 (Rab 3 interacting molecule, RIM), BZRAP1 (RIM-binding protein), UNC13B (Munc13) and alpha-liprins.
STXBP1 is an SM (Sec1/Munc18-like) protein that probably functions by wrapping around the trans-SNARE complex to catalyze membrane fusion. It binds to the amino-terminus of STX1A (syntaxin-1A) (Dulubova et al. 1999) and though it's exact role is unclear (Sudhof & Riso 2011), it is essential for membrane fusion in vivo (Khvotchev et al. 2007).
During synaptic exocytosis synaptic vesicles dock with an electron-dense structure called the presynaptic active zone. This has at least four key protein components: UNC13B, RIMS1, BZRAP1 and alpha-liprins. UNC13B is essential for synaptic priming (Augustin et al. 1999). The amino-terminal zinc-finger domain of RIMS1 interacts with the amino-terminal C2a-domain of UNC13B (Lu et al. 2006). A proline-rich domain in RIMS1 interacts with an SH3 domain in BZRAP1 (Wang et al. 2000). Alpha-liprins bind the C2B domain of RIMS1 (Schoch et al. 2002). RIMS1 binds to synaptic vesicle-bound RAB3A (Lu et al. 2006) and possibly SYT1 (synaptotagmin). RIMS1 and BZRAP1 bind to N and P/Q-type calcium channels in the plasma membrane (Kaeser et al. 2011).
The priming reaction brings docked but unprimed synaptic vesicles into a releasable pool. Priming involes formation of the trimeric SNARE complex between two plasma membrane proteins SNAP25 and Syntaxin and vesicular membrane protein, VAMP2.
Where:
  Dopamine loaded synaptic vesicle = complex of Rab3A, SLC18A2, DA, SYT1, VAMP2
  RIMS1:UNC13B:BZRAP1:Alpha-liprin = complex of Alpha-liprins, RIMS1, UNC13B, BZRAP1 (TSPOAP1)
  Alpha-liprins = any of PPFIA1, PPFIA2, PPFIA3, PPFIA4
  Synapsin = any of SYN1, SYN2, SYN3
  Docked dopamine loaded synaptic vesicle = complex of Dopamine loaded synaptic vesicle, CPLX1, STX1A, RIMS1:UNC13B:BZRAP1:Alpha-liprin, SNAP25 {S-palmitoyl-L-cysteine at 85, S-palmitoyl-L-cysteine at 88, S-palmitoyl-L-cysteine at 90, S-palmitoyl-L-cysteine at 92}, STXBP1-1, Synapsin
  LIN7:CASK:APBA1 = complex of APBA1, LIN7A,B,C, CASK
  LIN7A,B,C = any of LIN7A, LIN7B, LIN7C
References, PMID: 22026965, 10440375, 17989281, 21241895, 18617632, 9701566, 10449403, 10748113, 15935055, 11797009, 16732694
Leads to: step 4

Step 4: Release of docked dopamine loaded synaptic vesicle
Reaction: Docked dopamine loaded synaptic vesicle [plasma membrane] → SYT1 [plasma membrane] + SNARE complex [plasma membrane] + CPLX1 [cytosol] + SLC18A2 [plasma membrane] + Rab3A [plasma membrane] + DA [extracellular region] + RIMS1:UNC13B:BZRAP1:Alpha-liprin [plasma membrane] + STXBP1-1 [cytosol] + Synapsin [clathrin-sculpted monoamine transport vesicle membrane]
Catalysed by: Docked dopamine loaded synaptic vesicle [plasma membrane], SNARE binding
The trimeric complex formed between V-SNARE (VAMP) and the T-SNAREs (syntaxin and SNAP 25) after priming step is called transSNARE complex because the members of each group lie on the opposide side of the membrane, plasmamembrane side and the vesicular membrane side. Ca2+ influx through the Voltage gated Calcium Channels (VGCC) initaites the process of fusion of the synaptic vesicle in the presynaptic cell. The rise in Ca2+ leads to the activation of Protein Kinase A through rise in cAMP. Synaptotagmin, a Ca2+ sensor proetin also plays a role in the fusion process. Following fusion the members of V and T SNARES lie on the same membrane formin the cis-SNARES. The fusion of release causes the release of the neurotransmitter into the synaptic cleft.
Where:
  SNARE complex = complex of VAMP2, STX1A, SNAP25 {S-palmitoyl-L-cysteine at 85, S-palmitoyl-L-cysteine at 88, S-palmitoyl-L-cysteine at 90, S-palmitoyl-L-cysteine at 92}
References, PMID: 17478680, 12519779, 17891149

Step 5: LIN7, CASK and APBA1 bind
Reaction: APBA1 [cytosol] + LIN7A,B,C [plasma membrane] + CASK [cytosol] → LIN7:CASK:APBA1 [plasma membrane]
In brain, a complex of three proteins form a tripartite complex which may act to couple synaptic vesicle exocytosis to neuronal cell adhesion. Any of the three protein lin7 homologs A, B or C (LIN7A,B or C) can bind to amyloid beta A4 precursor protein-binding family A member 1 (APBA1 aka MINT1) and peripheral plasma membrane protein CASK (aka LIN2) (Butz et al. 1998). All of these proteins contain PDZ domains, not used in complex formation thus able to recruit adhesion molecules, receptors and channels to the complex.
References, PMID: 9753324

Participating genes (23): APBA1, CASK, CPLX1, LIN7A, LIN7B, LIN7C, PPFIA1, PPFIA2, PPFIA3, PPFIA4, RAB3A, RIMS1, SLC18A2, SNAP25, STX1A, STXBP1, SYN1, SYN2, SYN3, SYT1, TSPOAP1, UNC13B, VAMP2

Pathway: Dopamine Neurotransmitter Release Cycle
Reactome R-HSA-212676; GO: neurotransmitter transport (GO:0006836)

Part of: Neurotransmitter release cycle

Dopamine neurotransmitter cycle occurs in dopaminergic neurons. Dopamine is synthesized and loaded into the clathrin sculpted monoamine transport vesicles. The vesicles are docked, primed and fused with the plasmamembrane in the synapse to release dopamine into the synaptic cleft.
References, PMID: 16613554